Pathway figure: N6-methyladenosine modification regulates ferroptosis through autophagy signaling pathway in hepatic stellate cells
Paper: N6-methyladenosine modification regulates ferroptosis through autophagy signaling pathway in hepatic stellate cells. Min Shen, et al. Redox Biol. 2021 Nov;47:102151. PMC8495178, F8
Candidate Homo sapiens genes, from OCR of the figure and alias matching: BECN1, METTL4, FTO

Caption: m6A modification induces HSC ferroptosis by regulating autophagy signaling pathway. The upregulation of methylase METTL4 and the downregulation of demethylase FTO increased the levels of m6A modifications in BECN1 mRNA. m6A reader YTHDF1 promoted BECN1 mRNA stability via recognizing the m6A binding site, thus triggering autophagy activation, and eventually leading to HSC ferroptosis.
